IMP biosynthesis via de novo pathway in Salmonella choleraesuis (strain SC-B67)

Class: Purine metabolism

Sub-pathway: 5-amino-1-(5-phospho-D-ribosyl)imidazole-4-carboxamide from 5-amino-1-(5-phospho-D-ribosyl)imidazole-4-carboxylate
Step 1 of 2: Phosphoribosylaminoimidazole-succinocarboxamide synthase, gene purC (SCH_2482), UniProt Q57LM4, EC 6.3.2.6
  5-amino-1-(5-phospho-D-ribosyl)imidazole-4-carboxylate + L-aspartate + ATP = (2S)-2-[5-amino-1-(5-phospho-beta-D-ribosyl)imidazole-4-carboxamido]succinate + ADP + phosphate + 2 H(+) [RHEA:22628]
  Evidence for the pathway: by sequence model

Sub-pathway: N(2)-formyl-N(1)-(5-phospho-D-ribosyl)glycinamide from N(1)-(5-phospho-D-ribosyl)glycinamide (formate route)
Step 1 of 1: Formate-dependent phosphoribosylglycinamide formyltransferase, gene purT (SCH_1888), UniProt Q57NB7, EC 6.3.1.21
  N(1)-(5-phospho-beta-D-ribosyl)glycinamide + formate + ATP => N(2)-formyl-N(1)-(5-phospho-beta-D-ribosyl)glycinamide + ADP + phosphate + H(+) [RHEA:24829]
  Evidence for the pathway: by sequence model

Sub-pathway: 5-amino-1-(5-phospho-D-ribosyl)imidazole from N(2)-formyl-N(1)-(5-phospho-D-ribosyl)glycinamide
Step 1 of 2: Phosphoribosylformylglycinamidine synthase, gene purL (SCH_2560), UniProt Q57LE6, EC 6.3.5.3
  N(2)-formyl-N(1)-(5-phospho-beta-D-ribosyl)glycinamide + L-glutamine + ATP + H2O = 2-formamido-N(1)-(5-O-phospho-beta-D-ribosyl)acetamidine + L-glutamate + ADP + phosphate + H(+) [RHEA:17129]
  Location: Cytoplasm
  Function: Phosphoribosylformylglycinamidine synthase involved in the purines biosynthetic pathway. Catalyzes the ATP-dependent conversion of formylglycinamide ribonucleotide (FGAR) and glutamine to yield formylglycinamidine ribonucleotide (FGAM) and glutamate.
  Evidence for the pathway: by sequence model
Step 2 of 2: Phosphoribosylformylglycinamidine cyclo-ligase, gene purM (SCH_2496), UniProt Q57LL0, EC 6.3.3.1
  2-formamido-N(1)-(5-O-phospho-beta-D-ribosyl)acetamidine + ATP = 5-amino-1-(5-phospho-beta-D-ribosyl)imidazole + ADP + phosphate + H(+) [RHEA:23032]
  Location: Cytoplasm
  Evidence for the pathway: by sequence model
